NRF2-mediated oxidative stress response –signaling in the nucleus
Mechanical stretch induced transcriptomic profiles in cardiac myocytes. Jaana Rysä, et al. Sci Rep. 2018;8:4733. PMC5856749, F5

NRF2-mediated oxidative stress response –signaling in the nucleus. Significant canonical pathways associated with differentially expressed genes in response to 12 hours of mechanical stretch in neonatal rat ventricular myocytes are shown. Up- and down-regulated genes are displayed in red and green, respectively. The intensity of the color indicates the degree of up-regulation or downregulation. Genes are represented as various shapes that represent the functional class of the gene product. Full annotations for genes and molecules in this canonical pathway and whole figure of this canonical pathway are provided in Supplementary Datafile 1and Fig. , respectively.

Automatic matches of the figure's words to Homo sapiens gene names (unchecked): JUN, ATF4, PROX1, FTL, USP14, FTH1, UBB, GPX2, NHS, CLPP, PPIB, ERP29, AOX1, MAF
